Automatic matches of the figure's words to Homo sapiens gene names (unchecked): SMAD4, SMAD2, SMAD3, RBPJ

Caption: A: TGFβ and BMP signalling pathways. To activate signalling, a TGFβ or a BMP ligand binds their respective receptor complexes that contain two type I receptors and two type II receptors, which causes a phosphorylation event that activates the receptor Smads (R-Smads). Following this, R-Smads bind with their Co-Smad, Smad4, and move into the nucleus to activate TGFβ or BMP-responsive genes, respectively. TGFβ Smads = Smad2, Smad3. BMP Smads = Smad1, Smad5, Smad8 (S1/5/8). The yellow star with a P represents a phosphorylation event. B: Notch signalling pathway. Notch signalling is activated when a signalling cell with the Notch ligands, Jagged (Jag) or Delta-like (Dll) bind with a Notch receptor on a signal receiving cell. The binding of the ligand to the Notch receptor causes a conformational change and exposes two cleavage sites S2 and S3 in the Notch receptor. The first cleavage of Notch occurs at the S2 site via a disintegrin and metalloproteinase (ADAM) protein that releases the extracellular portion of Notch. The second cleavage of Notch occurs at the S3 site by γ-secretase complex and this releases the intracellular domain of Notch (NICD). NICD translocates into the nucleus and binds with RBPJ (Recombination signal-Binding Protein 1 for J-Kappa), MAML (Master-mind Like), p300, and co-activators (CoA) to activate Notch responsive genes. In the absence of NICD, RBPJ is bound by co-repressors (CoR) and cannot activate Notch responsive genes.
Paper: Co-ordinating Notch, BMP, and TGFβ Signalling During Heart Valve Development. Victoria C. Garside, et al. Cell Mol Life Sci. ;70(16):2899-2917. PMC4996658, F2
Pathway figure: Co-ordinating Notch, BMP, and TGFB Signalling During Heart Valve Development
